3,5-dihydroxy-4'-methoxystilbene
Homo sapiens, Comparative Toxicogenomics Database, MeSH C439024

Interactions in context:
- 3,5-dihydroxy-4'-methoxystilbene inhibits the reaction [Oxygen deficiency results in increased expression of CBR1 protein] (PMID 24975222)
- 3,5-dihydroxy-4'-methoxystilbene inhibits the reaction [Oxygen deficiency results in increased expression of HIF1A protein] (PMID 24975222)

Effects on cell and tissue processes:
- [3,5-dihydroxy-4'-methoxystilbene co-treated with Oxygen deficiency] results in decreased cell population proliferation, in MCF-7 Cells (PMID 24975222)
- 3,5-dihydroxy-4'-methoxystilbene inhibits the reaction [Oxygen deficiency inhibits the reaction [Doxorubicin results in decreased cell population proliferation]], in MCF-7 Cells (PMID 24975222)
- 3,5-dihydroxy-4'-methoxystilbene promotes the reaction [Doxorubicin affects positive regulation of cell death], in MCF-7 Cells (PMID 24064738)
